ULK2 (Homo sapiens): relations recorded in HumanCyc
The pairs below are inferred automatically from reactions and complexes. Any citations are for those, not for the pair itself.

ULK2 catalyses a step that follows the step catalysed by OGA [PMID 11788610].